benzamidoxime
Homo sapiens, Comparative Toxicogenomics Database, MeSH C053561

Interactions in context:
- [CYB5B protein co-treated with CYB5R3 protein co-treated with MTARC1 protein] results in increased reduction of benzamidoxime (PMID 22924387)
- [CYB5B protein co-treated with CYB5R3 protein co-treated with MTARC2 protein] results in increased reduction of benzamidoxime (PMID 22924387)
- UGT1A1 protein results in increased glucuronidation of and results in decreased activity of benzamidoxime (PMID 15788365)
- UGT1A3 protein results in increased glucuronidation of and results in decreased activity of benzamidoxime (PMID 15788365)
